Fatty acid elongation via elongase pathway of ER

Organism: Toxoplasma gondii ME49
Source: Library of Apicomplexan Metabolic Pathways (LAMP)

Enzymes:
- Long chain beta-keto reductase; EC Number: 1.1.1.330; Gene id: TGME49_271888; Protein localisation: Plasma membrane?; Localisation data source: Previous publication
- Fatty acyl-CoA reductase; EC Number: 1.2.1.-; Gene id: TGME49_203580
- Long chain trans-2,3-enoyl-CoA reductase; EC Number: 1.3.1.93; Gene id: TGME49_285240
- Elongase; EC Number: 2.3.1.199; Gene id: TGME49_205350; Protein localisation: Plasma membrane?; Localisation data source: Previous publication
- Elongase; EC Number: 2.3.1.199; Gene id: TGME49_242380; Protein localisation: Plasma membrane?; Localisation data source: Previous publication
- Elongase; EC Number: 2.3.1.199; Gene id: TGME49_253880; Protein localisation: Plasma membrane?; Localisation data source: Previous publication
- Diacylglycerol O-acyltransferase; EC Number: 2.3.1.20; Gene id: TGME49_226370
- Diacylglycerol O-acyltransferase; EC Number: 2.3.1.20; Gene id: TGME49_232730
- Diacylglycerol O-acyltransferase; EC Number: 2.3.1.20; Gene id: TGME49_275600
- sterol-O-acyltransferase; EC Number: 2.3.1.26; Gene id: TGME49_263710; Protein localisation: Endoplasmic reticulum; Localisation data source: Apiloc
- Fatty-acyl-CoA thioesterase I; EC Number: 3.1.2.2; Gene id: Missing in annotation
- Long chain 3-hydroxy acyl-CoA dehydratase; EC Number: 4.2.1.134; Gene id: TGME49_311290
- Carbonic anhydrase; EC Number: 4.2.1.1; Gene id: TGME49_259950; Protein localisation: Nucleus; Localisation data source: Previous publication
- Carbonic anhydrase; EC Number: 4.2.1.1; Gene id: TGME49_297070; Protein localisation: Plasma membrane; Localisation data source: Previous publication
- Long-chain-fatty-acid-CoA-ligase; EC Number: 6.2.1.3; Gene id: TGME49_243800; Protein localisation: Cytosol; Localisation data source: Previous publication
- Long-chain-fatty-acid-CoA-ligase; EC Number: 6.2.1.3; Gene id: TGME49_247760; Protein localisation: Mitochondrion; Localisation data source: Previous publication
- Long-chain-fatty-acid-CoA-ligase; EC Number: 6.2.1.3; Gene id: TGME49_297220
- Long-chain-fatty-acid-CoA-ligase; EC Number: 6.2.1.3; Gene id: TGME49_310080; Protein localisation: Cytosol; Localisation data source: Previous publication
- Long-chain-fatty-acid-CoA-ligase; EC Number: 6.2.1.3; Gene id: TGME49_310150; Protein localisation: Mitochondrion; Localisation data source: Previous publication
- Cytosolic acetyl-CoA carboxylase (ACCase2); EC Number: 6.3.4.14; 6.4.1.2; Gene id: TGME49_218560; Protein localisation: Cytosol; Localisation data source: Apiloc
- Acyl-CoA binding protein; EC Number: none; Gene id: TGME49_234510
- Acyl-CoA binding protein; EC Number: none; Gene id: TGME49_251550; Protein localisation: Cytosol; Localisation data source: Previous publication

There are two different types of fatty acid elongation takes place in different organisms. These elongation pathways use Coenzyme-A as acyl carrier rather than acyl carrier protein (ACP) of fatty acid synthesis systems FAS I and FAS II. The first type, mitochondrial fatty acid elongation is the reversal of fatty acid oxidation. This utilises acetyl-CoA as a substrate and extends the chain length of fatty acids with two carbons. This process acts mainly on acyl-CoA shorter than C16. The second process is the elongation pathway of endoplasmic reticulum, which is present in plants, mammals, yeast and other lower eukaryotes. This is a four-step reaction each catalysed by individual enzymes. These enzymes are beta-ketoacyl-CoA synthase, beta-ketoacyl-CoA reductase, beta-hydroxyacyl-CoA dehydratase and trans-2-enoyl-CoA reductase. This pathway mainly acts with acyl-CoA of chain length C16 or larger and important in the generation of very long chain fatty acids. This process utilises malonyl-CoA rather than acetyl-CoA for chain elongation. The first enzyme which leads to condensation of malonyl-CoA with acyl-CoA (beta-ketoacyl-CoA synthase) is also called as elongase. There are three different genes which code for elongases in yeast and they have different substrate specificities. The substrate specificities of these enzymes ELO1, ELO2 and ELO3 are shorter saturated fatty acids (C14-C16), longer saturated & monounsaturated fatty acids and monounsaturated & polyunsaturated fatty acids respectively [1]. In contrast, Trypanosoma brucei have two elongase genes which has specificity to shorter fatty acids (ELO1 – C4 to C10 elongation and ELO2 – C10 to C14 elongation) [2].The orthologs of the three yeast elongase genes were identified in both Plasmodium falciparum and Toxoplasma gondii and they might have similar substrate specificity to that of yeast. Although these genes are present in P. falciparum genome, fatty acid elongation pathway was not reconstructed in MPMP.
In addition to fatty acid elongation, fatty acid salvage has also been included to this pathway. The fatty acids salvaged from host with the action of acyl-CoA binding proteins (ACBP) can be converted to triacylglycerides and cholesterol ester with the action of ER-localised enzymes diacylglycerol O-acyltransferase (DGAT) and sterol O-acyltransferase respectively and can be stored in lipid bodies. There is strong biochemical evidence in P. falciparum and T. gondii to support the acquisition of fatty acids from host [3, 4].

Sources and fates of metabolites:
- substrate Fatty acid (upto C16), from Fatty acid biosynthesis in the apicoplast, Host
- product Long-chain Fatty acid, used in Phosphatidylethanolamine and phosphatidylserine metabolism, Fatty acid recycling and degradation
- substrate Acetyl-CoA, from Tricarboxylic acid (TCA) cycle, Fatty acid recycling and degradation, Leucine, isoleucine and valine metabolism, Pyruvate metabolism
- product Acyl-CoA, used in GPI anchor biosynthesis, Sphingomyelin and ceramide metabolism
- substrate Diacylglycerol, from Phosphatidylethanolamine and phosphatidylserine metabolism, Inositol phosphate metabolism
- product Triacylglycerol, used in Recycling of phospholipids, Storage in lipid bodies
- substrate Cholesterol, from Host
- product Cholesterol ester, used in Storage in lipid biodies
- substrate CoA, from Pantothenate and CoA biosynthesis
- product Alcohol, used in ?
